MNXR171903: reaction in the MetaNetX namespace

Reaction: acetyl-CoA (MNXM1104266) + 3 malonyl-CoA (MNXM1106093) + 2 H(+) (MNXM1) = 3 CO2 (MNXM13) + orsellinate (MNXM2411) + 4 CoA (MNXM727276)
Mass and charge balanced.

The same reaction in each source database:
- Rhea 62972: 3 malonyl-CoA + acetyl-CoA + 2 H(+) = orsellinate + 3 CO2 + 4 CoA
- ModelSEED rxn44495: Acetyl-CoA + 2 H+ + 3 Malonyl-CoA = 4 CoA + 3 CO2 + Orsellinate
